Cadmium
Oxya chinensis, Comparative Toxicogenomics Database, MeSH D002104

Cadmium results in increased expression of mRNA:
- HSP40, HSP70, HSPA5 (PMID 26135744)
